MNXR196854: reaction in the MetaNetX namespace

Reaction: aurodrosopterin (MNXM1363690) + H2O (WATER) = 7,8-dihydrolumazine (MNXM1363715) + 2-amino-6-acetyl-3,7,8,9-tetrahydro-3H-pyrimido[4,5-b][1,4]diazepin-4-one (MNXM1371397)
Mass and charge balanced.
Compounds:
- aurodrosopterin (MNXM1363690; seedM:cpd33386), C15H15N9O3, charge 0, SMILES CC1=C2N=C3C(=O)N=C(N)NC3=NCC2C2CNC3=NC(=O)NC(=O)C3N12
- H2O (WATER; mnx:WATER), H2O, charge 0, SMILES [H]O[H]
- 7,8-dihydrolumazine (MNXM1363715; seedM:cpd35434), C6H6N4O2, charge 0, SMILES O=C1N=C2NCC=NC2C(=O)N1
- 2-amino-6-acetyl-3,7,8,9-tetrahydro-3H-pyrimido[4,5-b][1,4]diazepin-4-one (MNXM1371397; chebi:27714), C9H11N5O2, charge 0, SMILES CC(=O)C1=NC2=C(N=C(N)NC2=O)NCC1

The same reaction in each source database:
- ModelSEED rxn43892: Pyrimidodiazepine + 7,8-dihydrolumazine = H2O + H+ + aurodrosopterin
